2 -(Butylamido)-4-hydroxybutanoic acid
KEGG compound C11843

Properties
* Formula: C8H15NO4
* Exact mass: 189.1001
* Mol weight: 189.21

Cross-references
* PubChem: 14005
* NIKKAJI: J2.777.595K
